MNXR123769: arachidonate 5-lipoxygenase

Reaction: 7(S)-hydroperoxy-17(R)-hydroxydocosahexaenoic acid (MNXM114469) = H(+) (MNXM1) + 7(8)-epoxy-17R-hydroxy-docosahexaenoate (MNXM39221) + H2O (WATER)
Mass and charge balanced.
Compounds:
- 7(S)-hydroperoxy-17(R)-hydroxydocosahexaenoic acid (MNXM114469; chebi:138602), C22H32O5, charge 0, SMILES CC/C=C\C[C@@H](O)/C=C/C=C\C/C=C\C=C\[C@H](C/C=C\CCC(=O)O)OO
- H(+) (MNXM1; mnx:PROTON), H, charge 1, SMILES [H+]
- 7(8)-epoxy-17R-hydroxy-docosahexaenoate (MNXM39221; metacycM:CPD66-75), C22H29O4, charge -1, SMILES CC/C=C\C[C@@H](O)/C=C/C=C\C=C\C=C\C1OC1C/C=C\CCC(=O)[O-]
- H2O (WATER; mnx:WATER), H2O, charge 0, SMILES [H]O[H]
EC numbers: 1.13.11.34 (arachidonate 5-lipoxygenase)

The same reaction in each source database:
- MetaCyc RXN66-500: (7S,17R)-17-hydroxy-7-hydroperoxydocosahexaenoate => 7(8)-epoxy-17R-hydroxy-docosahexaenoate + H2O
- ModelSEED rxn48358: (4Z,7S,8E,10Z,13Z,15E,17R,19Z)-7-hydroperoxy17-hydroxydocosa-4,8,10,13,15,19-hexaenoate = H2O + 7(8)-epoxy-17R-hydroxy-docosahexaenoate
